S6:S18 ribosomal subunit complex regulon
Escherichia coli K-12 MG1655, RegulonDB 14.5

Regulator type: regulator
Targets: 4 genes (0 activated, 4 repressed, 0 both)
Sequences: binding site in capitals, flanks in lower case

Regulated transcription units and genes:
- rpsF-priB-rpsR-rplI: rpsF, 30S ribosomal subunit protein S6; priB, primosomal replication protein N; rpsR, 30S ribosomal subunit protein S18; rplI, 50S ribosomal subunit protein L9
    repressor, site gctgaataatCCGTAAGgagcaattcg at -14.0 from the first gene; confirmed evidence (binding of purified proteins; inferred from expression pattern; site mutation). PMID 23980204, 26447183
